A schematic model for NLR-related protein 3 (NLRP3) inflammasome activation
The Role of NLR-related Protein 3 Inflammasome in Host Defense and Inflammatory Diseases. Chul-Su Yang, et al. Int Neurourol J. 2012 Mar;16(1):2-12. PMC3321399, F1

A schematic model for NLR-related protein 3 (NLRP3) inflammasome activation. The activation of NLRP3 leading to the secretion of interleukin (IL)-1β and IL-18 is triggered by a number of stimuli. Diverse pathogen-associated molecular patterns (PAMP) and/or danger-associated molecular patterns (DAMP) stimulation potentiates two steps that activate the NLRP3 inflammasome. Signal 1 activation leads to the expression of the pro-IL-1β gene and production of the pro-IL-1β protein through the toll-like receptor (TLR)-MyD88-NFκB signaling pathway. Signal 2 is a critical step in inflammasome activation. These signals or agonists trigger the assembly of a large macromolecular complex through the recruitment of the apoptosis-associated speck-like protein containing a C-terminal caspase-recruitment domain (CARD) (ASC) adaptor protein and pro-caspase-1 to NLRP3. Several mechanisms have been suggested for NLRP3 inflammasome activation, including pore formation through P2X7 receptor and K+ efflux, mitochondrial reactive oxygen species generation, phagocytic pathway activation by particulate or crystalline structures (e.g., monosodium urate crystals, aluminium potassium sulfate, or silica nanoparticles), and lysosome rupture, among others. The molecular mechanisms by which NLRP3 inflammasome activation occurs are not yet fully understood. ATP, adenosine triphosphate.

Automatic matches of the figure's words to Homo sapiens gene names (unchecked): MYD88, NFKB2, RELB, NFKB1, NLRP3, IL18, RELA, P2RX7, REL
